Pathway: Satellite: Calcium&myogenesis
Organism: Homo sapiens
SIGNOR pathway: SIGNOR-ScCA

IGF1 is an important regulator of muscle growth in vivo. IGF1 activates signaling pathways that influence muscle response. IGF1 increases calcium influx, thereby promoting the activation of calcineurin, which in turn activates transcription factors, such as MEF2 and MYOD, leading to muscle differentiation.

Causal relations, from stimulus to outcome:
1. cyclosporin A (chemical) down-regulates Calcineurin (complex) by chemical inhibition.
  Evidence (PMID 15276472; Homo sapiens): Calcineurin catalytic activity is inhibited by the immunosuppressive drugs cyclosporine and fk506 through complexes with immunophilin proteins.
  Evidence (PMID 15829723; Rattus norvegicus, skeletal muscle): On one hand, inhibition of calcineurin with cyclosporin A (CsA) significantly reduced the growth of both the slow/type I soleus muscle and fast/type II plantaris muscle in normal, ambulatory rats
2. IGF1 (Insulin-like growth factor 1) up-regulates Calcineurin (complex) (indirect).
  Evidence (PMID 10448861; Mus musculus): Treatment with igf-1 or insulin and dexamethasone mobilizes intracellular calcium, activates the ca2+/calmodulin-dependent phosphatase calcineurin, and induces the nuclear translocation of the transcription factor nf-atc1.
3. IGF1 up-regulates IGF1R by binding.
  Evidence (PMID 19029956; Homo sapiens): At the cellular level, the ligands IGF1, IGF2 and insulin bind to various members of the insulin receptor (IR) - IGF1 receptor (IGF1R) family.
4. IGF1 up-regulates the activity of IGF1R by binding.
  Evidence (PMID 21798082; Homo sapiens): Binding of IGF1 to its receptor leads to activation of its intrinsic tyrosine kinase and autophosphorylation, thus generating docking sites for insulin receptor substrate (IRS), which is also phosphorylated by the IGF1 receptor.
5. IGF1R (Insulin-like growth factor 1 receptor) up-regulates IGF1R by phosphorylation at Tyr973 (RLGNGVLyASVNPEY), Tyr1165 (RDIYETDyYRKGGKG).
  Evidence (PMID 7493944; in vitro): The insulin-like growth factor type I (IGF-I) receptor can become tyrosine phosphorylated and enzymatically activated either in response to ligand or because of the activity of the Src tyrosine kinase. We mapped the sites of IGF-I receptor autophosphorylation to peptides representing three different receptor domains: tyrosines 943 and 950 in the juxtamembrane region; tyrosines 1131, 1135, and 1136 within the kinase domain; and tyrosine 1316 in the carboxyl-terminal domain.
  Evidence (PMID 7493944; Homo sapiens): Insulin and insulin-like growth factor (IGF-I) receptors are heterotetrameric proteins consisting of two alpha-and two beta-subunits and members of the transmembrane tyrosine kinase receptors. Specific ligand binding to the receptor triggers a cascade of intracellular events, which begins with autophosphorylation of several tyrosine residues of the beta-subunit of the receptor.
6. IGF1R up-regulates the activity of IGF1R by phosphorylation at Tyr1161 (FGMTRDIyETDYYRK), Tyr1166 (DIYETDYyRKGGKGL), Tyr980 (YASVNPEyFSAADVY), Tyr1346 (SFDERQPyAHMNGGR).
  Evidence (PMID 8940173; in vitro): The insulin-like growth factor type I (IGF-I) receptor can become tyrosine phosphorylated and enzymatically activated either in response to ligand or because of the activity of the Src tyrosine kinaseWe mapped the sites of IGF-I receptor autophosphorylation to peptides representing three different receptor domains: tyrosines 943 and 950 in the juxtamembrane region; tyrosines 1131, 1135, and 1136 within the kinase domain; and tyrosine 1316 in the carboxyl-terminal domain.
  Evidence (PMID 7493944; Homo sapiens): Insulin and insulin-like growth factor (igf-i) receptors are heterotetrameric proteins consisting of two alpha-and two beta-subunits and members of the transmembrane tyrosine kinase receptors. Specific ligand binding to the receptor triggers a cascade of intracellular events, which begins with autophosphorylation of several tyrosine residues of the beta-subunit of the receptor.
  Evidence (PMID 7493944; in vitro): The insulin-like growth factor type I (IGF-I) receptor can become tyrosine phosphorylated and enzymatically activated either in response to ligand or because of the activity of the Src tyrosine kinase. We mapped the sites of IGF-I receptor autophosphorylation to peptides representing three different receptor domains: tyrosines 943 and 950 in the juxtamembrane region; tyrosines 1131, 1135, and 1136 within the kinase domain; and tyrosine 1316 in the carboxyl-terminal domain.
7. IGF1R up-regulates calcium(2+) (small molecule) (indirect).
  Evidence (PMID 15829723; Homo sapiens): Mechanical loading increases IGF-I release, and IGF-I can stimulate Ca2+ influx and thereby activate calcineurin
8. Calcineurin (complex: PPP3R1, PPP3CA) up-regulates MEF2C (indirect).
  Evidence (PMID 11062529; Homo sapiens, skeletal muscle): The ca2+ dependent phosphatase calcineurin induces cardiac and skeletal muscle hypertrophy by a process that involves nf-at nuclear translocation, and activation of mef2c.
9. Calcineurin (complex) up-regulates NFATC1 by dephosphorylation.
  Evidence (PMID 21880741; Homo sapiens): Calcineurin directly dephosphorylates nfat resulting in the nuclear import of nfat.
  Evidence (PMID 14722106; Homo sapiens, T-lymphocyte): Once activated, calcineurin directly dephosphorylates NFAT proteins that are present in a hyperphosphorylated latent form in the cytoplasm and induces their rapid translocation into the nucleus, where in concert with nuclear partner proteins such as the AP-1 transcription factor complex, they are able to bind cooperatively to their target promoter elements and activate the transcription of specific NFAT target genes
10. Calcineurin (complex) up-regulates MYOD1 (indirect).
  Evidence (PMID 15829723; Homo sapiens, skeletal muscle): Calcineurin can activate the transcription factors myocyte enhancer factor-2 and MyoD, which leads to the subsequent induction of myogenin and muscle differentiation (22). In addition, inhibition of calcineurin prevents the initiation of early stages of muscle differentiation
11. calcium(2+) (small molecule) up-regulates the activity of Calcineurin (complex) by chemical activation.
  Evidence (PMID 21880741; Homo sapiens): Except for nfat5, nfatc1c4 are activated upon a rise in intracellular ca2+, which stimulates the serine/threonine phosphatase activity of calcineurin the ca2+-calcineurin signal is the most important signal for regulating nfat activation, but the signal that leads to ca2+ influx during neural tube differentiation is still unclear.
12. calcium(2+) (small molecule) up-regulates Calcineurin (complex) by chemical activation.
  Evidence (PMID 22944199; Homo sapiens): Non-canonical Wnt/Ca2+ pathway has also been implicated in multiple functions including cell adhesion and cell movements during gastrulation. In this signaling cascade, binding of Wnt to the Fzd receptor leads to the release of intracellular Ca2+, a process which is mediated through heterotrimeric G proteins, PLC (phospholipase C) and CamKII (calcium-calmodulin-dependent kinae II) as well as PKC (protein kinase C). The increased intracellular Ca2+ concentration also activates the calcineurin phosphatase, leading to activation of the transcription factor NFAT (nuclear factor of activated T cell).
13. calcium(2+) (small molecule) up-regulates CALM1 by chemical activation.
  Evidence (PMID 10884684; Homo sapiens): Calmodulin is the best studied and prototypical example of the e-f-hand family of ca2+-sensing proteins. In the event of a transient rise in Ca2+, the Ca2+ ion is coordinated in each Ca2+-binding loop of Ca2+–CaM by seven, primarily carboxylate, ligands. The binding of Ca2+ leads to substantial alterations in the interhelical angles within the E–F hands in each domain and dramatically changes the two domains of CaM to produce more 'open' conformations
  Evidence (PMID 10448861; Mus musculus): Treatment with igf-1 or insulin and dexamethasone mobilizes intracellular calcium, activates the ca2+/calmodulin-dependent phosphatase calcineurin, and induces the nuclear translocation of the transcription factor nf-atc1.
14. NFATC1 (Nuclear factor of activated T-cells, cytoplasmic 1) up-regulates Myotube_hypertrophy (phenotype) by transcriptional regulation (indirect).
  Evidence (PMID 14729474; Homo sapiens, skeletal muscle): To summarize, these two studies have generated important insights into the control of skeletal muscle hypertrophy by the calcineurin/NFATc1 signaling pathway
15. MYOD1 (Myoblast determination protein 1) increases the expression of MYOG by transcriptional regulation.
  Evidence (PMID 12694204; skeletal muscle): We conclude that MyoD is the major MRF that binds to the E-box from the myogenin promoter during differentiation.
  Evidence (PMID 18676376; Homo sapiens): provide a novel transcriptional paradigm for the first steps of myogenesis, where a calcineurin/NFATc3 pathway regulates myogenin induction in cooperation with MyoD during myogenesis.
  Evidence (PMID 15870273; Homo sapiens, muscle): We observed that the homeodomain factor pbx1, which cooperates with myod to stimulate myogenin expression, is constitutively bound to the myogenin promoter in a swi/snf-independent manner, suggesting a two-step mechanism in which myod initially interacts indirectly with the myogenin promoter and attracts chromatin-remodeling enzymes, which then facilitate direct binding by myod and other regulatory proteins.
  Evidence (PMID 15870273; skeletal muscle): We suggest that the interaction between MyoD and Pbx is necessary to initially target MyoD to the myogenin promoter
16. MYOD1 up-regulates Skeletal_muscle_differentiation (phenotype) (indirect).
  Evidence (PMID 8288123; Homo sapiens): The myogenic regulators myod, myogenin, myf5, and mrf4 share -80% amino acid identity within a basic helix-loop-helix (bHLH) motif that mediates dimerization and dna binding. [...] myogenic bHLH proteins form heterodimers with ubiquitous bHLH proteins, known as e proteins, and activate the transcription of muscle-specific genes by binding to the e-box consensus sequence (canntg) in muscle gene promoters and enhancers.
17. MEF2C (Myocyte-specific enhancer factor 2C) up-regulates the activity of MYOD1 by binding.
  Evidence (PMID 9418854; Homo sapiens): Myod-e protein heterodimers interact with mef2 proteins to synergistically activate myogenesis.
18. MEF2C up-regulates Skeletal_muscle_differentiation (phenotype) (indirect).
  Evidence (PMID 10082551; Homo sapiens, muscle, skeletal muscle): During embryogenesis, the MEF2 genes are expressed throughout developing skeletal and cardiac muscle lineages, as well as in the nervous system (19, 42, 65, 68).MEF2C is the first member of the family to be expressed in developing muscle cell lineages, with transcripts appearing in precardiac cells by about embryonic day 7.75 and in skeletal muscle precursor cells within the myotome of the developing somites by embryonic day 8.5. Soon thereafter, the other MEF2 genes are expressed in overlapping patterns (19). After birth, the expression of MEF2A, -B, and -Dbecomes ubiquitous, whereas the expression of MEF2C becomes restricted to skeletal muscle, brain, and spleen
19. CALM1 (Calmodulin-1) up-regulates Calcineurin (complex) by binding.
  Evidence (PMID 11796223; Homo sapiens): Calcium-bound calmodulin associates with calcineurin (cn), releasing the phosphatase from the repressive effects on an autoinhibitory domain.
20. MYOG (Myogenin) up-regulates MYOG by transcriptional regulation; target in SWI/SNF complex.
  Evidence (PMID 17194702; Homo sapiens): Upon the expression of myogenin, myogenin, mef2d, and brg1 localize to the myogenin promoter to maintain myogenin expression./ Swi/snf chromatin-remodeling activity is required for myogenin expression in differentiated skeletal muscle
21. MYOG up-regulates Skeletal_muscle_differentiation (phenotype) (indirect).
  Evidence (PMID 28163303; Homo sapiens, skeletal muscle): During early stages of myogenesis, CIITA binds directly to myogenin (MYOG) and inactivates it, preventing MYOG-mediated induction of myogenic genes that are required for muscle differentiation and function
  Evidence (PMID 8288123; Homo sapiens, muscle): The myogenic regulators myod, myogenin, myf5, and mrf4 share -80% amino acid identity within a basic helix-loop--helix (bhlh) motif that mediates dimerization and dna binding. / myogenic bhlh proteins form heterodimers with ubiquitous bhlh proteins, known as e proteins, and activate the transcription of muscle-specific genes by binding to the e-box consensus sequence (canntg) in muscle gene promoters and enancers.
22. MYOG up-regulates the activity of Skeletal_muscle_differentiation (phenotype) (indirect).
  Evidence (PMID 7532173; skeletal muscle): These results suggest that at least initially, the muscle-forming regions contained cells with myogenic potential, and that this potential is lost in the myogenin mutants as development proceeds.

Genes: CALM1, IGF1, IGF1R, MEF2C, MYOD1, MYOG, NFATC1, PPP3CA, PPP3R1